Curated chemical-gene interactions, Comparative Toxicogenomics Database
Organism: Homo sapiens

The compound results in decreased activity of protein:
- KCNN1 (PMID 10696100)
- KCNN2 (PMID 10991935)

Compound: leiurotoxin I (MeSH C056574)
